A compound

## Properties
Formula: C16H12O6
Exact mass: 300.0634
Mol weight: 300.2629

## Classification
Lipids > PK  Polyketides > PK12 Flavonoids > PK1211 Flavones and Flavonols

This compound is Rhamnocitrin.
KEGG compound C17059
Also called: 7-Methylkaempferol; 3,4',5-Trihydroxy-7-methoxyflavone

## Cross-references
CAS: 569-92-6
PubChem: 96023537
ChEBI: 80897
LIPIDMAPS: LMPK12112589
KNApSAcK: C00004567
NIKKAJI: J3.912H
